Curated chemical-gene interactions, Comparative Toxicogenomics Database
Organism: Mus musculus

The compound binds to protein:
- Chrnb2 (PMID 19481067)

Interactions in context:
- the compound binds to and results in increased activity of [CHRNA4 protein binds to CHRNA5 protein binds to CHRNB2 protein] (PMID 19481067)
- the compound binds to and results in increased activity of [CHRNA4 protein binds to CHRNB2 protein] (PMID 19481067)
- [the compound binds to CHRNB2 protein] results in increased activity of [CHRNA4 protein binds to CHRNB2 protein] (PMID 19481067)
- CHRNA5 protein affects the susceptibility to the compound (PMID 19481067)
- [CHRNA6 protein binds to CHRNB2 protein] which affects the susceptibility to the compound (PMID 19481067)
- the compound binds to and results in increased activity of [CHRNA6 protein binds to CHRNB2 protein] (PMID 19481067)
- [the compound binds to and results in increased activity of [CHRNA6 protein binds to CHRNB2 protein]] which results in increased secretion of Dopamine (PMID 19481067)
- [the compound binds to CHRNB2 protein] results in increased activity of [CHRNA6 protein binds to CHRNB2 protein] (PMID 19481067)

Compound: pozanicline (MeSH C108326)
